Relations of Homo sapiens PDGFRB in INOH, through Pathway Commons
These relations were computed from reaction records, so a cited paper may support only one of the underlying steps. Where INOH names a whole class, such as kinases, every member is listed, tested or not.

PDGFRB changes the state of AKT1 [PMID 1374684, 1381348, 1652056, 2466336, 2833705, 7543144 and 188 more]; AKT2 [PMID 1374684, 1381348, 1652056, 2466336, 2833705, 7543144 and 152 more]; AKT3 [PMID 1374684, 1381348, 1652056, 2466336, 2833705, 7543144 and 147 more].
PDGFRB controls phosphorylation of AKT1 [PMID 14657000, 15996891, 16303314, 16527273]; AKT2 [PMID 15996891, 16303314]; AKT3 [PMID 15996891, 16303314].